Organism: Neisseria gonorrhoeae (strain ATCC 700825 / FA 1090)

Sub-pathway: L-homoserine from L-aspartate
Step 3 of 3: Homoserine dehydrogenase, gene NGO_0779, UniProt Q5F8J4, EC 1.1.1.3
  L-aspartate 4-semialdehyde + NADH + H(+) => L-homoserine + NAD(+) [RHEA:15757] PMID:34022392
  Cofactors: a metal cation
  Regulation: Neither NaCl nor KCl increase the activity (PubMed:34022392). L-threonine and L-serine do not markedly inhibit the oxidation activity (PubMed:34022392).
  Function: Catalyzes the conversion of L-aspartate-beta-semialdehyde (L-Asa) to L-homoserine (L-Hse), the third step in the biosynthesis of threonine and methionine from aspartate (PubMed:34022392). Is highly specific for NAD(+), and displays an approximate 479-fold (kcat/Km) preference for NAD(+) over NADP(+) (PubMed:34022392).
  Evidence for the pathway: by similarity

Sub-pathway: L-methionine from L-homocysteine (MetE route)
Step 1 of 1: 5-methyltetrahydropteroyltriglutamate--homocysteine methyltransferase, gene metE (NGO_0928), UniProt Q5F863, EC 2.1.1.14
  5-methyltetrahydropteroyltri-L-glutamate + L-homocysteine = tetrahydropteroyltri-L-glutamate + L-methionine [RHEA:21196]
  Cofactors: Zn(2+)
  Evidence for the pathway: by sequence model

Sub-pathway: O-succinyl-L-homoserine from L-homoserine
Step 1 of 1: Homoserine O-succinyltransferase, gene metXS (NGO_0933), UniProt Q5F858, EC 2.3.1.46
  L-homoserine + succinyl-CoA = O-succinyl-L-homoserine + CoA [RHEA:22008]
  Location: Cytoplasm
  Function: Transfers a succinyl group from succinyl-CoA to L-homoserine, forming succinyl-L-homoserine.
  Evidence for the pathway: by sequence model

Pathway: L-methionine biosynthesis via de novo pathway (amino-acid biosynthesis) in Neisseria gonorrhoeae (strain ATCC 700825 / FA 1090).
